Organism: Escherichia coli K-12 MG1655
EC: 2.7.1.55
General function: Transcription
Specific function: Catalyzes the phosphorylation of D-allose to D-allose 6- P. Has also low level glucokinase activity in vitro

Reactions
D-allopyranose + Adenosine triphosphate => Adenosine diphosphate + Hydrogen ion + aldehydo-D-allose 6-phosphate + ADP

Pathways
Fructose and mannose metabolism (ec00051); Microbial metabolism in diverse environments (ec01120)

Metabolites
Adenosine triphosphate; ADP; aldehydo-D-allose 6-phosphate; D-allopyranose; D-Allose; D-Allose 6-phosphate; Hydrogen ion

References
PMID 8265357, PMID 9278503, PMID 16738553, PMID 9401019, PMID 17979299

Protein: D-allose kinase (alsK, b4084, UniProt P32718); also called Allokinase